ESRP1: innate immunity interactions
Curated in InnateDB. Organism: Homo sapiens.

BMI1 interacts with ESRP1 (physical association). coimmunoprecipitation, epithelial cell, prostate gland, PMID 24457600; affinity chromatography technology, PMID 24457600